a (3E)-enoyl-CoA (cpd40019) in ModelSEED biochemistry

formula C25H35N7O17P3RS, charge -4; SMILES */C=C/CC(=O)SCCNC(=O)CCNC(=O)[C@H](O)C(C)(C)COP(=O)([O-])OP(=O)([O-])OC[C@H]1O[C@@H](n2cnc3c(N)ncnc32)[C@H](O)[C@@H]1OP(=O)([O-])[O-]

ChEBI 58521

Formed in:
- L-3-HYDROXYACYL-COA <=> H2O + a (3E)-enoyl-CoA (rxn49366)
Consumed in:
- a (3E)-enoyl-CoA <=> TRANS-D2-ENOYL-COA (rxn52045)